Reaction: NADH + H(+) + 17-oxoresolvin D1 = resolvin D1 + NAD(+)
Mass and charge balanced.

The same reaction in each source database:
- MetaCyc: resolvin D1 + NAD+ => 17-dehydro-resolvin D1 + NADH + H+
- Rhea: resolvin D1 + NAD(+) = 17-oxoresolvin D1 + NADH + H(+)

Names: 15-hydroxyprostaglandin dehydrogenase (NAD(+))
EC numbers: 1.1.1.141 (15-hydroxyprostaglandin dehydrogenase (NAD(+)))
Source identifiers: MetaCyc RXN-22269, Rhea 50128
MetaNetX MNXR169442
